N-acetyl-alpha-D-galactosamine 1-phosphate(2-) (Homo sapiens): relations recorded in HumanCyc
These relations were computed from reaction records, so a cited paper may support only one of the underlying steps.

N-acetyl-alpha-D-galactosamine 1-phosphate(2-) is produced from N-acetyl-D-galactosamine.